SAV1 (salvador homolog 1 (Drosophila))
Signalling relations curated in SPIKE. Organism: Homo sapiens.

- Interacts with: STK3 (Y2H) [PMID 16930133, 17145710]; STK4 (Y2H) [PMID 17145710]; MST1 (IP) [PMID 16930133]; SFN [PMID 15778465]; SAV1 (IP) [PMID 16930133]; SAV1 (IP) [PMID 16930133]; NUDT21 (IP) [PMID 16713569]; NARS1 (IP) [PMID 16713569]